Target: NOL9
Organism: Homo sapiens
Identifier: Q5SY16
Protein name: Polynucleotide 5'-hydroxyl-kinase NOL9

Regulation collected from pathway and interaction resources:
1. E2F1 (Transcription factor E2F1) induces transcription of NOL9 [DoRothEA-A, PAZAR, RegNetwork, TRED, DoRothEA confidence A; PMID 21310950]

Intercellular roles and location: intracellular